Pathway: peptidoglycan recycling
Organism: Gluconobacter oxydans (strain 621H) (Gluconobacter suboxydans)

Class: Cell wall biogenesis

Member: Anhydro-N-acetylmuramic acid kinase, gene anmK (GOX0876), UniProt Q5FSJ7, EC 2.7.1.170
  1,6-anhydro-N-acetyl-beta-muramate + ATP + H2O = N-acetyl-D-muramate 6-phosphate + ADP + H(+) [RHEA:24952]
  Function: Catalyzes the specific phosphorylation of 1,6-anhydro-N-acetylmuramic acid (anhMurNAc) with the simultaneous cleavage of the 1,6-anhydro ring, generating MurNAc-6-P. Is required for the utilization of anhMurNAc either imported from the medium or derived from its own cell wall murein, and thus plays a role in cell wall recycling.
  Evidence for the pathway: by sequence model
